EC 3.2.1.4: cellulase (BRENDA) (part 12 of 49)
Reaction: endohydrolysis of (1->4)-beta-D-glucosidic linkages in cellulose, lichenin and cereal beta-D-glucans

Substrates and products (continued):
- glucomannan + H2O -> ?; Bursaphelenchus xylophilus, Phanerodontia chrysosporium, Fomitopsis palustris, Fomitopsis palustris FFPRI 0507 [Shibuya 2008, Huy 2016a, Huy 2016b, Cha 2018]
- hydroxyethyl cellulose + H2O -> ?; Komagataeibacter xylinus, Bacillus subtilis, Bacillus subtilis AS3, uncultured bacterium [Ito 2004, Deka 2013, Leis 2015]
- hydroxyethylcellulose + H2O -> ?; Trichoderma viride, Trichoderma reesei, Trichoderma koningii, Leishmania major, Melanocarpus albomyces, uncultured bacterium, Melanocarpus albomyces ALKO4237 [Wood 1988b, Jacobson 1997, Schlein 1998, Szijarto 2008, Zhou 2016, Miettinen-Oinonen 2004b]
- insoluble cellulose + H2O -> ? (e.g. Avicel, Solka-floc, Sigmacell 50; product: no glucose, cellobiose and short chain celloolifgosaccharides are formed); Mucor circinelloides, Mucor circinelloides NRRL 26519 [Saha 2004]
- insoluble H3PO4 acid-swollen cellulose + H2O -> ?; Volvariella volvacea [Wu 2007]
- konac glucomannan + H2O -> ?; Bacillus sp. (in: Bacteria), Bacillus sp. (in: Bacteria) BG-CS10 [Zhang 2012]
- konjac glucomannan + H2O -> ?; Paenibacillus sp. M33 [Kanchanadumkerng 2017]
- konjac glucomannan + H2O -> cellobiose + cellotriose (substrate concentration 1%); uncultured bacterium [Jensen 2018]
- konjac mannan + H2O -> ?; Aspergillus terreus, Aspergillus terreus NIH 2624 [Segato 2017]
- laminarin + H2O -> 6 D-glucose; uncultured bacterium [Zhou 2016]
- laminarin + H2O -> ?; Talaromyces funiculosus, Rasamsonia emersonii, Bacillus subtilis, Bacillus subtilis AS3, Thermotoga petrophila, Thermotoga petrophila DSM 13995 [Sahasrabudhe 1987, Wang 2014, Deka 2013, Ul Haq 2015]
- laminarin + H2O -> ? (5% of the activity with carboxymethyl cellulose); Ganoderma lucidum [Manavalan 2015]
- laminarin + H2O -> ? (9.1% of the activity with barley beta-glucan); Aspergillus fischeri, Aspergillus fischeri P1 [Liu 2015]
- laminarin + H2O -> ? (cellulase I); Thermoascus aurantiacus [Shepherd 1988]
- laminarin + H2O -> ? (low activity); uncultured bacterium [Zhao 2018]
- lichenan + H2O -> ?; Acetivibrio thermocellus, Fibrobacter succinogenes, Fibrobacter succinogenes S85, Pisum sativum, Talaromyces funiculosus, Populus x canadensis, Niallia circulans, Niallia circulans KSM-N257, Acetivibrio thermocellus CelJ, [Eubacterium] cellulosolvens, Clostridium cellulovorans, Volvariella volvacea, Bursaphelenchus xylophilus, Bispora sp. MEY-1, Pyrococcus horikoshii, Pyrococcus horikoshii DSM 12428, Saccharolobus solfataricus, Saccharolobus solfataricus P2, Rasamsonia emersonii, uncultured bacterium, Neurospora crassa, Neurospora crassa DSM 1257, Thermochaetoides thermophila, Talaromyces verruculosus, Cryptopygus antarcticus, Paenibacillus sp. Y2, Paenibacillus sp. M33, Fomitopsis palustris, Fomitopsis palustris FFPRI 0507, Gloeophyllum trabeum, Thermothelomyces thermophilus [Mori 1992, Forano 1994, MacLachlan 1988, Sahasrabudhe 1987, Ohmiya 1995, Hakamada 2002, Arai 2003, Yoda 2005, Arai 2006, Wu 2007, Shibuya 2008, Luo 2010, Ando 2002, Klose 2012, Wang 2014, Leis 2015, Kadowaki 2015, Ganju 1990, Merzlov 2015, Song 2017, Lee 2017, Kanchanadumkerng 2017, Cha 2018, Nath 2019, Berto 2019]
- lichenan + H2O -> ? (130% of the activity with carboxymethyl cellulose); Saccharolobus solfataricus, Saccharolobus solfataricus P2 [Klose 2012]
- lichenan + H2O -> ? (157% of the activity with carboxymethylcellulose); Paenibacillus sp. X4 [Lee 2018]
- lichenan + H2O -> ? (30% of the activity with barley beta-glucan, catalytic domain of endoglucanase G); Fibrobacter succinogenes, Fibrobacter succinogenes S85 [Iyo 1996]
- lichenan + H2O -> ? (380% of the activity with carboxymethyl cellulose); Salipaludibacillus agaradhaerens, Salipaludibacillus agaradhaerens JAM-KU023 [Hirasawa 2006]
- lichenan + H2O -> ? (53.2% of the activity with barley beta-glucan); Aspergillus fischeri, Aspergillus fischeri P1 [Liu 2015]
- lichenan + H2O -> ? (6% of the activity with carboxymethylcellulose); Acetivibrio thermocellus [Joliff 1986]
- lichenan + H2O -> ? (60.5% of the activity with barley beta-glucan); Humicola insolens, Humicola insolens Y1 [Xu 2015b]
- lichenan + H2O -> ? (77% of the activity with carboxymethyl cellulose); Ganoderma lucidum [Manavalan 2015]
- lichenan + H2O -> ? (9% of the activity with barley beta-glucan); Orpinomyces joyonii [Ye 2001]
- lichenan + H2O -> ? (94% of the activity on carboxymethyl cellulose); Alicyclobacillus vulcanalis [Boyce 2015]
- lichenan + H2O -> ? (activity is 120% compared to activity with carboxymethyl-cellulose); Saccharolobus solfataricus [Girfoglio 2012]
- lichenan + H2O -> ? (activity of truncated enzyme form); Ruminococcus albus, Ruminococcus albus F-40 [Ohara 2000]
- lichenan + H2O -> ? (and beta-glucan, preferred substrates); Bacillus subtilis, Bacillus subtilis AS3 [Deka 2013]
- lichenan + H2O -> ? (best substrate); Saccharolobus shibatae, Saccharolobus shibatae B12, Saccharolobus shibatae DSM 5389 [Boyce 2018]
- lichenan + H2O -> ? (cellulase I, II and III); Thermoascus aurantiacus [Shepherd 1988]
- lichenan + H2O -> ? (endoglucanase A); Cellulomonas fimi [Robson 1989]
- lichenan + H2O -> ? (enzyme form EGD); Acetivibrio thermocellus [Robson 1989]
- lichenan + H2O -> ? (high activity); uncultured archaeon [Suleiman 2019]
- lichenan + H2O -> ? (the enzyme hydrolyzes mixed linked beta-(1-3)(1-4) substrates such as barley glucan and lichenan more strongly than carboxymethylcellulose); Thermotoga maritima [Rahman 2002]
- lichenan + H2O -> ? (the highest specific activity toward polysaccharides occurs with mixed-linkage (1->3),(1->4)-beta-D-glucans such as barley beta-D-glucan and lichenan); Pyrococcus furiosus [Bauer 1999]
- lichenan + H2O -> ? (the smallest product is a disaccharide); Acetivibrio thermocellus [Abdeev 2001]
- lichenan + H2O -> ? (weak activity); Ruminiclostridium cellulolyticum [Gaudin 2000]
- lichenan + H2O -> cellotriose + cellobiose + D-glucose (enzyme hydrolyzes internal beta-1,4 glycosidic bonds within lichenan as well as carboxymethyl cellulose to release oligosaccharides and glucose; product: major products); Euphausia pacifica [Tsuji 2012]
- lichenin + H2O -> ?; Cellulomonas sp. [Fueloep 1996]
- lichenin + H2O -> ? (best substrate); uncultured bacterium [Zhao 2018]
- lignocellulose + H2O -> ?; Trichoderma reesei [Alriksson 2009, Zanchetta 2018]
- lignocellulose + H2O -> ? (solubilizes lignocellulose); Orpinomyces sp. PC-2 [Ljungdahl 2008]
- locust bean gum + H2O -> ?; uncultured archaeon [Suleiman 2019]
- mannan + H2O -> ?; Volvariella volvacea [Wu 2007]
- methyl cellulose + H2O -> D-glucose; Fusarium oxysporum [Olajuyigbe 2016]
- methylcellulose + H2O -> ?; Rasamsonia emersonii, Rasamsonia emersonii CBS 814.70 [Coughlan 1988b]
- microcrystaliine cellulose + H2O -> cellobiose + ?; Thermochaetoides thermophila [Ganju 1989]
- microcrystalline cellulose + H2O -> ? (endoglucanase 35); Fomitopsis palustris [Yoon 2007]
- microcrystalline cellulose + H2O -> ? (endoglucanase 47); Fomitopsis palustris [Yoon 2007]
- milled aspen wood + H2O -> ?; Talaromyces verruculosus [Dotsenko 2016]
- N,N',N'',N''', N''''-pentaacetylchitopentaose + H2O -> N,N'-diacetylchitobiose + N,N',N''-triacetylchitotriose (the enzyme liberates disaccharides from the reducing end); Pyrococcus horikoshii [Ito 2009]
- N,N',N''-triacetyl-chitotriose + H2O -> N,N'-diacetyl-chitobiose + N-acetyl-D-glucosamine (the enzyme liberates disaccharides from the reducing end); Pyrococcus horikoshii [Ito 2009]
- N-[2-N-[(S-(4-deoxy-4-dimethylamino-phenylazophenylthioureido-beta-D-glucopyranosyl)-(1->4)-beta-D-glucopyranosyl-(1->4)-beta-D-glucopyranosyl-(1->4)-beta-D-glucopyranosyl-(1->4)-beta-D-glucopyranosyl-(1->4)-beta-D-glucopyranosyl)-2-thioacetyl]aminoethyl]-1-naphthylamine-5-sulfonate + H2O -> ?; Thermotoga maritima, Saccharolobus solfataricus, Saccharolobus solfataricus P2 [Kufner 2013]
- N-[2-N-[(S-(4-deoxy-4-dimethylaminophenylazophenylthioureido-beta-D-glucopyranosyl)-(1->4)-beta-D-glucopyranosyl-(1->4)-beta-D-glucopyranosyl-(1->4)-beta-D-glucopyranosyl-(1->4)-beta-D-glucopyranosyl-(1->4)-beta-D-glucopyranosyl)-2-thioacetyl]aminoethyl]-1-naphthylamine-5-sulfonate + H2O -> ?; Saccharolobus solfataricus [Huang 2005a]
- N-[2-N-[(S-(4-deoxy-4-dimethylaminophenylazophenylthioureido-beta-D-glucopyranosyl)-(1->4)-beta-D-glucopyranosyl-(1->4)-beta-D-glucopyranosyl-(1->4)-beta-D-glucopyranosyl-(1->4)-beta-D-glucopyranosyl-(1->4)-beta-D-glucopyranosyl)-2-thioacetyl]aminoethyl]-1-naphthylamine-5-sulfonate + H2O -> ? + 5-[(2-aminoethyl)amino]naphthalene-1-sulfonic acid; Saccharolobus solfataricus [Huang 2005b]
- N-acetyllactosamine + butanol -> butyl beta-N-acetyllactosaminide + H2O; Trichoderma reesei [Yasutake 2003]
- N-acetyllactosamine + ethanol -> ethyl beta-N-acetyllactosaminide + H2O; Trichoderma reesei [Yasutake 2003]
- N-acetyllactosamine + glycerol -> glyceryl beta-N-acetyllactosaminide; Trichoderma reesei [Yasutake 2003]
- N-acetyllactosamine + propanol -> propyl beta-N-acetyllactosaminide + H2O; Trichoderma reesei [Yasutake 2003]
- o-nitrophenyl beta-cellobioside + H2O -> ?; Clonostachys rosea, Trichoderma koningii, Trichocladium griseum, Fusarium solani-melongenae, Trichoderma reesei, Trichoderma citrinoviride [Sandgren 2005]
- oat spelt xylan + H2O -> ?; [Eubacterium] cellulosolvens, uncultured bacterium [Yoda 2005, Khalili Ghadikolaei 2018]
- oat spelt xylan + H2O -> ? (59% of the activity with carboxymethylcellulose); uncultured microorganism [Cheng 2016]
- oat spelt xylan + H2O -> ? (activity is 25% compared to activity with carboxymethyl-cellulose); Saccharolobus solfataricus [Girfoglio 2012]
- oat spelt xylan + H2O -> ? (hydrolysed at 76% compared to the hydrolysis of carboxymethylcellulose); Saccharolobus solfataricus [Maurelli 2008]
- oat spelt xylan + H2O -> ? (product: 92% saccharification within 36 h, preparation containing cellulase and xylanase); Thermoascus aurantiacus, Thermoascus aurantiacus RCKK [Jain 2015a]
- p-nitrophenyl beta-D-cellobioside + H2O -> glucose + cellobiose + ?; Irpex lacteus, Bacillus cellulyticus K-12, Niallia circulans [Kanda 1976, Lee 1999, Kim 1995]
- p-nitrophenyl beta-D-cellobioside + H2O -> glucose + cellobiose + ? (cellulase II-A preferentially attacks the holoside linkage of p-nitrophenyl beta-D-cellobioside, cellulase II-B attacks mainly the aglycone linkage. Synthesis of cellotriose from p-nitrophenyl beta-D-cellobioside by transfer of a glucosyl residue, possibly to cellobiose produced in the reaction mixture); Trichoderma viride [Okada 1975b]
- p-nitrophenyl beta-D-cellobioside + H2O -> glucose + cellobiose + ? (cellulase III preferentially attacks the aglycone linkage); Trichoderma viride [Okada 1976]
- p-nitrophenyl cellobiose + H2O -> ?; Pyrococcus horikoshii [Kang 2007a]
- p-nitrophenyl cellobiose + H2O -> p-nitrophenol + cellobiose; Pyrococcus horikoshii [Kim 2007, Kang 2007b]
- p-nitrophenyl-beta-D-cellobioside + H2O -> ?; Dickeya chrysanthemi, Pseudoalteromonas haloplanktis [Garsoux 2004]
- p-nitrophenyl-beta-D-cellobioside + H2O -> ? (endoglucanase EG25); Chrysosporium lucknowense [Bukhtojarov 2004a]
- p-nitrophenyl-beta-D-cellobioside + H2O -> ? (endoglucanase EG28); Chrysosporium lucknowense [Bukhtojarov 2004a]
- p-nitrophenyl-beta-D-cellobioside + H2O -> ? (endoglucanase EG44); Chrysosporium lucknowense [Bukhtojarov 2004a]
- p-nitrophenyl-beta-D-cellobioside + H2O -> ? (endoglucanase EG47); Chrysosporium lucknowense [Bukhtojarov 2004b]
- p-nitrophenyl-beta-D-cellobioside + H2O -> ? (endoglucanase EG51); Chrysosporium lucknowense [Bukhtojarov 2004b]
- p-nitrophenyl-beta-D-cellobioside + H2O -> ? (endoglucanase EG60); Chrysosporium lucknowense [Bukhtojarov 2004b]
- p-nitrophenyl-beta-D-cellopentaoside + H2O -> ?; Thermotoga maritima [Rahman 2002]
- p-nitrophenyl-beta-D-cellotetraoside + H2O -> ?; Thermotoga maritima [Rahman 2002]
- p-nitrophenyl-cellobiose + H2O -> ?; Ruminiclostridium cellulolyticum [Gaudin 2000]
- pachyman + H2O -> ? (activity is 22% compared to activity with carboxymethyl-cellulose); Saccharolobus solfataricus [Girfoglio 2012]
- pectin + H2O -> galacturonic acid oligosaccharides; Thermochaetoides thermophila [Zhou 2017]
- phosphoric acid swollen cellulose + H2O -> ?; Trichoderma reesei, Melanocarpus albomyces, Neurospora crassa, Thermochaetoides thermophila, Thermochaetoides thermophila CT2, Cellulomonas fimi, Cellulomonas fimi NBRC 15513, Cellulomonas fimi NCIMB 8980, Cellulomonas fimi NCTC 7547, Cellulomonas fimi ATCC 484, Cellulomonas fimi JCM 1341, Cellulomonas fimi DSM 20113, Gloeophyllum trabeum, Thermothelomyces thermophilus [Qin 2008, Szijarto 2008, Kadowaki 2015, Li 2003b, Saxena 2018, Berto 2019]
- phosphoric acid swollen cellulose + H2O -> ? (best substrate); Fomitopsis palustris [Cha 2018]
- phosphoric acid swollen cellulose + H2O -> ? (fluorimetric determination in cellulase activity assay using calcofluor white); Trichoderma reesei [Du 2010]
- phosphoric acid swollen cellulose + H2O -> cellobiose + cellotriose (substrate concentration 1%, best substrate and high activity); uncultured bacterium [Jensen 2018]
- phosphoric acid swollen cellulose + H2O -> D-glucose + cellobiose + cellotriose + cellotetraose (best substrate); Bacillus licheniformis, Bacillus licheniformis NCIMB 9375, Bacillus licheniformis Gibson 46, Bacillus licheniformis JCM 2505, Bacillus licheniformis NRRL NRS-1264, Bacillus licheniformis NBRC 12200, Bacillus licheniformis ATCC 14580, Bacillus licheniformis DSM 13 [de Araujo 2019]
- phosphoric acid-swollen avicel + H2O -> cellobiose + ?; Thermochaetoides thermophila [Ganju 1989]

References:
[Shepherd 1988] Shepherd, M.G.; Cole, A.L.; Tong, C.C. Cellulases from Thermoascus aurantiacus (1988), Methods Enzymol., 160, 300-307.
[Mori 1992] Mori, Y. Purification and characterization of an endoglucanase from the cellulosomes (multicomponent cellulase complexes) of Clostridium thermocellum (1992), Biosci. Biotechnol. Biochem., 56, 1198-1203.
[Forano 1994] Forano, E.; Broussolle, V.; Gaudet, G.; Bryant, J.A. Molecular cloning, expression, and characterization of a new endoglucanase gene from Fibrobacter succinogenes S85 (1994), Curr. Microbiol., 28, 7-14.
[Robson 1989] Robson, L.M.; Chambliss, G.H. Cellulases of bacterial origin (1989), Enzyme Microb. Technol., 11, 626-644.
[MacLachlan 1988] MacLachlan, G. beta-Glucanases from Pisum sativum (1988), Methods Enzymol., 160, 382-391.
[Coughlan 1988b] Coughlan, M.P.; Moloney, A.P. Isolation of 1,4-beta-D-glucan 4-glucanohydrolase of Talaromyces emersonii (1988), Methods Enzymol., 160, 363-368.
[Wood 1988b] Wood, T.M.; Bhat, K.M. Methods for measuring cellulase activities (1988), Methods Enzymol., 160, 87-112.
[Sahasrabudhe 1987] Sahasrabudhe, N.A.; Lachke, A.H.; Ranjekar, P.K. Characterization of the purified multifunctional cellulase component of Penicillium funiculosum (1987), Biotechnol. Lett., 9, 881-886.
[Joliff 1986] Joliff, G.; Beguin, P.; Juy, M.; Millet, J.; Ryter, A.; Poljak, R.; Aubert, J.P. Isolation, crystallization and properties of a new cellulase of Clostridium thermocellum overproduced in Escherichia coli (1986), Bio/Technology, 4, 896-900.
[Iyo 1996] Iyo, A.H.; Forsberg, C.W. Endoglucanase from Fibrobacter succinogenes S85 belongs to a class of enzymes characterized by a basic C-terminal domain (1996), Can. J. Microbiol., 42, 934-943.
[Okada 1975b] Okada, G.; Nisizawa, K. Enzymatic studies on a cellulase system of Trichoderma viride. III. Transglycosylation properties of two cellulase components of random type (1975), J. Biochem., 78, 297-306.
[Okada 1976] Okada, G. Enzymatic studies on a cellulase system of Trichoderma viride. IV. Purification and properties of a less-random type cellulase (1976), J. Biochem., 80, 913-922.
[Kanda 1976] Kanda, T.; Wakabayashi, K.; Nisizawa, K. Purification and properties of an endo-cellulase of avicelase type from Irpex lacteus (Polyporus tulipiferae) (1976), J. Biochem., 79, 977-988.
[Lee 1999] Lee, T.K.; Kim, C.H. Molecular cloning and expression of an endo-beta-1,4-D-glucanase I (avicelase I) gene from Bacillus cellulolyticus K-12 and characterization of the recombinant enzyme (1999), Appl. Biochem. Biotechnol., 80, 121-125.
[Kim 1995] Kim, C.H. Characterization and substrate specificity of an endo-beta-1,4-D-glucanase I (avicelase I) from an extracellular multienzyme complex of Bacillus circulans (1995), Appl. Environ. Microbiol., 61, 959-965.
[Ohmiya 1995] Ohmiya, Y.; Takeda, T.; Nakamura, S.; Sakai, F.; Hayashi, T. Purification and properties of a wall-bound endo-1,4-beta-glucanase from suspension-cultured poplar cells (1995), Plant Cell Physiol., 36, 607-614.
[Fueloep 1996] Fueloep, L.; Tran, S.L.P.; Pragai, Z.; Felfoeldi, F.; Ponyi, T. Cloning and expression of a beta-1,4-endoglucanase gene from Cellulomonas sp. CelB7 in Escherichia coli. Purification and characterization of the recombinant enzyme (1996), FEMS Microbiol. Lett., 145, 355-360.
[Jacobson 1997] Jacobson, R.L.; Schlein, Y. Cellulase activity of Leishmania major in the sandfly cector and in culture (1997), J. Eukaryot. Microbiol., 44, 216-219.
[Schlein 1998] Schlein, Y.; Jacobson, R.L. Cellulae enzymes and the evolution of tryposomatids (1998), Digging for Pathogens, Ancient Emerging Diseases. Their Evolutionary, Anthropological and Archaeological Context (Greenblatt, C. L. , ed. ), , 117-133.
[Abdeev 2001] Abdeev, R.M.; Goldenkova, I.V.; Musiychuk, K.A.; Piruzian, E.S. Exploring the properties of thermostable Clostridium thermocellum cellulase CelE for the purpose of its expression in plants (2001), Biochemistry, 66, 808-813.
[Hakamada 2002] Hakamada, Y.; Endo, K.; Takizawa, S.; Kobayashi, T.; Shirai, T.; Yamane, T.; Ito, S. Enzymatic properties, crystallization, and deduced amino acid sequence of an alkaline endoglucanase from Bacillus circulans (2002), Biochim. Biophys. Acta, 1570, 174-180.
[Ohara 2000] Ohara, H.; Noguchi, J.; Karita, S.; Kimura, T.; Sakka, K.; Ohmiya, K. Sequence of egV and properties of EgV, a Ruminococcus albus endoglucanase containing a dockerin domain (2000), Biosci. Biotechnol. Biochem., 64, 80-88.
[Yasutake 2003] Yasutake, N.; Totani, K.; Harada, Y.; Haraguchi, S.; Murata, T.; Usui, T. Synthesis of glyceroyl beta-N-acetyllactosaminide and its derivatives through a condensation reaction by cellulase (2003), Biosci. Biotechnol. Biochem., 67, 1530-1536.
[Ye 2001] Ye, X.Y.; Ng, T.B.; Cheng, K.J. Purification and characterization of a cellulase from the ruminal fungus Orpinomyces joyonii cloned in Escherichia coli (2001), Int. J. Biochem. Cell Biol., 33, 87-94.
[Rahman 2002] Rahman, M.; Bhuiyan, S.H.; Nirasawa, S.; Kitaoka, M.; Hayashi, K. Characterization of an endo-beta-1,4-glucanase of Thermotoga maritima expressed in Escherichia coli (2002), J. Appl. Glycosci., 49, 487-495.
[Gaudin 2000] Gaudin, C.; Belaich, A.; Champ, S.; Belaich, J.P. CelE, a multidomain cellulase from Clostridium cellulolyticum: a key enzyme in the cellulosome? (2000), J. Bacteriol., 182, 1910-1915.
[Arai 2003] Arai, T.; Araki, R.; Tanaka, A.; Karita, S.; Kimura, T.; Sakka, K.; Ohmiya, K. Characterization of a cellulase containing a family 30 carbohydrate-binding module (CBM) derived from Clostridium thermocellum CelJ: importance of the CBM to cellulose hydrolysis (2003), J. Bacteriol., 185, 504-512.
[Yoda 2005] Yoda, K.; Toyoda, A.; Mukoyama, Y.; Nakamura, Y.; Minato, H. Cloning, sequencing, and expression of a Eubacterium cellulosolvens 5 gene encoding an endoglucanase (Cel5A) with novel carbohydrate-binding modules, and properties of Cel5A (2005), Appl. Environ. Microbiol., 71, 5787-5793.
[Garsoux 2004] Garsoux, G.; Lamotte, J.; Gerday, C.; Feller, G. Kinetic and structural optimization to catalysis at low temperatures in a psychrophilic cellulase from the Antarctic bacterium Pseudoalteromonas haloplanktis (2004), Biochem. J., 384, 247-253.
[Bukhtojarov 2004a] Bukhtojarov, F.E.; Ustinov, B.B.; Salanovich, T.N.; Antonov, A.I.; Gusakov, A.V.; Okunev, O.N.; Sinitsyn, A.P. Cellulase complex of the fungus Chrysosporium lucknowense: isolation and characterization of endoglucanases and cellobiohydrolases (2004), Biochemistry, 69, 542-551.
[Bukhtojarov 2004b] Bukhtojarov, F.E.; Ustinov, B.B.; Salanovich, T.N.; Antonov, A.I.; Gusakov, A.V.; Okunev, O.N.; Sinitsyn, A.P. Cellulase complex of the fungus Chrysosporium lucknowense: isolation and characterization of endoglucanases and cellobiohydrolases (2004), Biokhimiya, 69, 542-551.
[Ito 2004] Ito, F.; Amano, Y.; Nozaki, K.; Saxena, I.M.; Brown, M.R.; Kanda, T. Hydrolysis of water-soluble and water-insoluble cellulosic substrates by endo-beta-1,4-glucanase from Acetobacter xylinum (2004), J. Appl. Glycosci., 51, 297-301.
[Saha 2004] Saha, B.C. Production, purification and properties of endoglucanase from a newly isolated strain of Mucor circinelloides (2004), Proc. Biochem., 39, 1871-1876.
[Sandgren 2005] Sandgren, M.; Stahlberg, J.; Mitchinson, C. Structural and biochemical studies of GH family 12 cellulases: improved thermal stability, and ligand complexes (2005), Prog. Biophys. Mol. Biol., 89, 246-291.
[Hirasawa 2006] Hirasawa, K.; Uchimura, K.; Kashiwa, M.; Grant, W.D.; Ito, S.; Kobayashi, T.; Horikoshi, K. Salt-activated endoglucanase of a strain of alkaliphilic Bacillus agaradhaerens (2006), Antonie van Leeuwenhoek, 89, 211-219.
[Arai 2006] Arai, T.; Kosugi, A.; Chan, H.; Koukiekolo, R.; Yukawa, H.; Inui, M.; Doi, R.H. Properties of cellulosomal family 9 cellulases from Clostridium cellulovorans (2006), Appl. Microbiol. Biotechnol., 71, 654-660.
[Kim 2007] Kim, H.W.; Takagi, Y.; Hagihara, Y.; Ishikawa, K. Analysis of the putative substrate binding region of hyperthermophilic endoglucanase from Pyrococcus horikoshii (2007), Biosci. Biotechnol. Biochem., 71, 2585-2587.
[Kang 2007a] Kang, H.J.; Uegaki, K.; Fukada, H.; Ishikawa, K. Improvement of the enzymatic activity of the hyperthermophilic cellulase from Pyrococcus horikoshii (2007), Extremophiles, 11, 251-256.
[Wu 2007] Wu, S.; Ding, S.; Zhou, R.; Li, Z. Comparative characterization of a recombinant Volvariella volvacea endoglucanase I (EG1) with its truncated catalytic core (EG1-CM), and their impact on the bio-treatment of cellulose-based fabrics (2007), J. Biotechnol., 130, 364-369.
[Kang 2007b] Kang, H.J.; Ishikawa, K. Analysis of active center in hyperthermophilic cellulase from Pyrococcus horikoshii (2007), J. Microbiol. Biotechnol., 17, 1249-1253.
[Yoon 2007] Yoon, J.J.; Cha, C.J.; Kim, Y.S.; Son, D.W.; Kim, Y.K. The brown-rot basidiomycete Fomitopsis palustris has the endo-glucanases capable of degrading microcrystalline cellulose (2007), J. Microbiol. Biotechnol., 17, 800-805.
[Qin 2008] Qin, Y.; Wei, X.; Liu, X.; Wang, T.; Qu, Y. Purification and characterization of recombinant endoglucanase of Trichoderma reesei expressed in Saccharomyces cerevisiae with higher glycosylation and stability (2008), Protein Expr. Purif., 58, 162-167.
[Ljungdahl 2008] Ljungdahl, L.G. The cellulase/hemicellulase system of the anaerobic fungus Orpinomyces PC-2 and aspects of its applied use (2008), Ann. N. Y. Acad. Sci., 1125, 308-321.
[Alriksson 2009] Alriksson, B.; Rose, S.H.; van Zyl, W.H.; Sjoede, A.; Nilvebrant, N.O.; Joensson, L.J. Cellulase production from spent lignocellulose hydrolysates by recombinant Aspergillus niger (2009), Appl. Environ. Microbiol., 75, 2366-2374.
[Shibuya 2008] Shibuya, H.; Kikuchi, T. Purification and characterization of recombinant endoglucanases from the pine wood nematode Bursaphelenchus xylophilus (2008), Biosci. Biotechnol. Biochem., 72, 1325-1332.
[Maurelli 2008] Maurelli, L.; Giovane, A.; Esposito, A.; Moracci, M.; Fiume, I.; Rossi, M.; Morana, A. Evidence that the xylanase activity from Sulfolobus solfataricus Oalpha is encoded by the endoglucanase precursor gene (sso1354) and characterization of the associated cellulase activity (2008), Extremophiles, 12, 689-700.
[Szijarto 2008] Szijarto, N.; Siika-Aho, M.; Tenkanen, M.; Alapuranen, M.; Vehmaanperae, J.; Reczey, K.; Viikari, L. Hydrolysis of amorphous and crystalline cellulose by heterologously produced cellulases of Melanocarpus albomyces (2008), J. Biotechnol., 136, 140-147.
[Du 2010] Du, F.; Wolger, E.; Wallace, L.; Liu, A.; Kaper, T.; Kelemen, B. Determination of product inhibition of CBH1, CBH2, and EG1 using a novel cellulase activity assay (2010), Appl. Biochem. Biotechnol., 161, 313-317.
[Luo 2010] Luo, H.; Yang, J.; Yang, P.; Li, J.; Huang, H.; Shi, P.; Bai, Y.; Wang, Y.; Fan, Y.; Yao, B. Gene cloning and expression of a new acidic family 7 endo-beta-1,3-1,4-glucanase from the acidophilic fungus Bispora sp. MEY-1 (2010), Appl. Microbiol. Biotechnol., 85, 1015-1023.
[Bauer 1999] Bauer, M.W.; Driskill, L.E.; Callen, W.; Snead, M.A.; Mathur, E.J.; Kelly, R.M. An endoglucanase, EglA, from the hyperthermophilic archaeon Pyrococcus furiosus hydrolyzes beta-1,4 bonds in mixed-linkage (1-->3),(1-->4)-beta-D-glucans and cellulose (1999), J. Bacteriol., 181, 284-290.
[Girfoglio 2012] Girfoglio, M.; Rossi, M.; Cannio, R. Cellulose degradation by Sulfolobus solfataricus requires a cell-anchored endo-beta-1-4-glucanase (2012), J. Bacteriol., 194, 5091-5100.
[Ando 2002] Ando, S.; Ishida, H.; Kosugi, Y.; Ishikawa, K. Hyperthermostable endoglucanase from Pyrococcus horikoshii (2002), Appl. Environ. Microbiol., 68, 430-433.
[Huang 2005a] Huang, Y.; Krauss, G.; Cottaz, S.; Driguez, H.; Lipps, G. A highly acid-stable and thermostable endo-beta-glucanase from the thermoacidophilic archaeon Sulfolobus solfataricus (2005), Biochem. J., 385, 581-588.
[Ito 2009] Ito, A.; Okamura, T.A.; Uegaki, K.; Kim, H.W.; Ishikawa, K.; Nakamura, T.; Yamamoto, H.; Ueyama, N. Mass spectrometric analysis using ruthenium (II)-labeling for identification of glycosyl hydrolase product (2009), Biosci. Biotechnol. Biochem., 73, 428-430.
[Klose 2012] Klose, H.; Röder, J.; Girfoglio, M.; Fischer, R.; Commandeur, U. Hyperthermophilic endoglucanase for in planta lignocellulose conversion (2012), Biotechnol. Biofuels, 5, 63.
[Kufner 2013] Kufner, K.; Lipps, G. Construction of a chimeric thermoacidophilic beta-endoglucanase (2013), BMC Biochem., 14, 11.
[Wang 2014] Wang, K.; Luo, H.; Bai, Y.; Shi, P.; Huang, H.; Xue, X.; Yao, B. A thermophilic endo-1,4-beta-glucanase from Talaromyces emersonii CBS394.64 with broad substrate specificity and great application potentials (2014), Appl. Microbiol. Biotechnol., 98, 7051-7060.
[Tsuji 2012] Tsuji, A.; Sato, S.; Kondo, A.; Tominaga, K.; Yuasa, K. Purification and characterization of cellulase from North Pacific krill (Euphausia pacifica). Analysis of cleavage specificity of the enzyme (2012), Comp. Biochem. Physiol. B, 163, 324-333.
[Zhang 2012] Zhang, G.; Li, S.; Xue, Y.; Mao, L.; Ma, Y. Effects of salts on activity of halophilic cellulase with glucomannanase activity isolated from alkaliphilic and halophilic Bacillus sp. BG-CS10 (2012), Extremophiles, 16, 35-43.
[Deka 2013] Deka, D.; Jawed, M.; Goyal, A. Purification and characterization of an alkaline cellulase produced by Bacillus subtilis (AS3) (2013), Prep. Biochem. Biotechnol., 43, 256-270.
[Boyce 2015] Boyce, A.; Walsh, G. Characterisation of a novel thermostable endoglucanase from Alicyclobacillus vulcanalis of potential application in bioethanol production (2015), Appl. Microbiol. Biotechnol., 99, 7515-7525.
[Olajuyigbe 2016] Olajuyigbe, F.; Nlekerem, C.; Ogunyewo, O. Production and characterization of highly thermostable beta-glucosidase during the biodegradation of methyl cellulose by Fusarium oxysporum (2016), Biochem. Res. Int., 2016, 3978124.
[Jain 2015a] Jain, K.K.; Bhanja Dey, T.; Kumar, S.; Kuhad, R.C. Production of thermostable hydrolases (cellulases and xylanase) from Thermoascus aurantiacus RCKK: a potential fungus (2015), Bioprocess Biosyst. Eng., 38, 787-796.
[Zhou 2016] Zhou, Y.; Wang, X.; Wei, W.; Xu, J.; Wang, W.; Xie, Z.; Zhang, Z.; Jiang, H.; Wang, Q.; Wei, C. A novel efficient beta-glucanase from a paddy soil microbial metagenome with versatile activities (2016), Biotechnol. Biofuels, 9, 36.
[Leis 2015] Leis, B.; Heinze, S.; Angelov, A.; Pham, V.T.; Thuermer, A.; Jebbar, M.; Golyshin, P.N.; Streit, W.R.; Daniel, R.; Liebl, W. Functional screening of hydrolytic activities reveals an extremely thermostable cellulase from a deep-sea archaeon (2015), Front. Bioeng. Biotechnol., 3, 95.
[Manavalan 2015] Manavalan, T.; Manavalan, A.; Thangavelu, K.P.; Heese, K. Characterization of a novel endoglucanase from Ganoderma lucidum (2015), J. Basic Microbiol., 55, 761-771.
[Huy 2016a] Huy, N.D.1; Nguyen, C.L.; Park, H.S.; Loc, N.H.; Choi, M.S.; Kim, D.H.; Seo, J.W.; Park, S.M. Characterization of a novel manganese dependent endoglucanase belongs in GH family 5 from Phanerochaete chrysosporium (2016), J. Biosci. Bioeng., 121, 154-159.
[Kadowaki 2015] Kadowaki, M.A.; Camilo, C.M.; Muniz, A.B.; Polikarpov, I. Functional characterization and low-resolution structure of an endoglucanase Cel45A from the filamentous fungus Neurospora crassa OR74A: thermostable enzyme with high activity toward lichenan and beta-glucan (2015), Mol. Biotechnol., 57, 574-588.
[Xu 2015b] Xu, X.; Li, J.; Zhang, W.; Huang, H.; Shi, P.; Luo, H.; Liu, B.; Zhang, Y., Zhang, Z., Fan, Y.; Yao, B. A neutral thermostable beta-1,4-glucanase from Humicola insolens Y1 with potential for applications in various industries (2015), PLoS One, 10, e0124925.
[Liu 2015] Liu, Y.; Dun, B.; Shi, P.; Ma, R.; Luo, H.; Bai, Y.; Xie, X.; Yao, B. A novel GH7 endo-beta-1,4-glucanase from Neosartorya fischeri P1 with good thermostability, broad substrate specificity and potential application in the brewing industry (2015), PLoS ONE, 10, e0137485.
[Ganju 1990] Ganju, R. K.; S. K. Murthy; P. J., Vithayathil Purification and functional characteristics of an endocellulase from Chaetomium thermophile var. coprophile (1990), Carbohydr. Res., 197, 245-255.
[Huang 2005b] Huang, Y.; Krauss, G.; Cottaz, S.; Driguez, H.; Lipps, G. A highly acid-stable and thermostable endo-beta-glucanase from the thermoacidophilic archaeon Sulfolobus solfataricus (2005), Biochem. J., 15, 581-588 .
[Merzlov 2015] Merzlov, D.A.; Zorov, I.N.; Dotsenko, G.S.; Denisenko, Y.A.; Rozhkova, A.M.; Satrutdinov, A.D.; Rubtsova, E.A.; Kondratieva, E.G.; Sinitsyn, A.P. Properties of enzyme preparations and homogeneous enzymes - endoglucanases EG2 Penicillium verruculosum and LAM Myceliophthora thermophila (2015), Biochemistry (Moscow), 80, 473-482 .
[Ganju 1989] Ganju, R.K.; Murthy, S.K.; Vithayathil, P.J. Purification and characterization of two cellobiohydrolases from Chaetomium thermophile var. coprophile (1989), Biochim. Biophys. Acta, 993, 266-274 .
[Li 2003b] Li, D.; Lu, M.; Li, Y.; Lu, J. Purification and characterization of an endocellulase from the thermophilic fungus Chaetomium thermophilum CT2 (2003), Enzyme Microb. Technol., 33, 932-937 .
[Miettinen-Oinonen 2004b] Miettinen-Oinonen, A.; Londesborough, J.; Joutsjoki, V.; Lantto, R.; Vehmaanpera, J. Three cellulases from Melanocarpus albomyces for textile treatment at neutral pH (2004), Enzyme Microb. Technol., 34, 332-341 .
[Huy 2016b] Huy, N.D.; Nguyen, C.L.; Park, H.S.; Loc, N.H.; Choi, M.S.; Kim, D.H.; Seo, J.W.; Park, S.M. Characterization of a novel manganese dependent endoglucanase belongs in GH family 5 from Phanerochaete chrysosporium (2016), J. Biosci. Bioeng., 121, 154-159 .
[Segato 2017] Segato, F.; Dias, B.; Berto, G.L.; de Oliveira, D.M.; De Souza, F.H.M.; Citadini, A.P.; Murakami, M.T.; Damasio, A.R.L.; Squina, F.M.; Polikarpov, I. Cloning, heterologous expression and biochemical characterization of a non-specific endoglucanase family 12 from Aspergillus terreus NIH2624 (2017), Biochim. Biophys. Acta, 1865, 395-403 .
[Song 2017] Song, J.M.; Hong, S.K.; An, Y.J.; Kang, M.H.; Hong, K.H.; Lee, Y.H.; Cha, S.S. Genetic and structural characterization of a thermo-tolerant, cold-active, and acidic endo-beta-1,4-glucanase from Antarctic springtail, Cryptopygus antarcticus (2017), J. Agric. Food Chem., 65, 1630-1640 .
[Lee 2017] Lee, J.; Seo, G.; An, S.; Kim, H. A cold-active acidophilic endoglucanase of Paenibacillus sp. Y2 isolated from soil in an alpine region (2017), J. Appl. Biol. Chem., 60, 257-263 .
[Kanchanadumkerng 2017] Kanchanadumkerng, P.; Sakka, M.; Sakka, K.; Wiwat, C. Characterization of endoglucanase from Paenibacillus sp. M33, a novel isolate from a freshwater swamp forest (2017), J. Basic Microbiol., 57, 121-131 .
[Zhou 2017] Zhou, Q.; Ji, P.; Zhang, J.; Li, X.; Han, C. Characterization of a novel thermostable GH45 endoglucanase from Chaetomium thermophilum and its biodegradation of pectin (2017), J. Biosci. Bioeng., 124, 271-276 .
[Lee 2018] Lee, J.P.; Kim, Y.A.; Kim, S.K.; Kim, H. Characterization of a multimodular endo-beta-1,4-glucanase (Cel9K) from Paenibacillus sp. X4 with a potential additive for saccharification (2018), J. Microbiol. Biotechnol., 28, 588-596 .
[Dotsenko 2016] Dotsenko, A.; Gusakov, A.; Rozhkova, A.; Sinitsyna, O.; Nemashkalov, V.; Sinitsyn, A. Effect of N-linked glycosylation on the activity and other properties of recombinant endoglucanase IIa (Cel5A) from Penicillium verruculosum (2016), Protein Eng. Des. Sel., 29, 495-501 .
[Cheng 2016] Cheng, J.; Huang, S.; Jiang, H.; Zhang, Y.; Li, L.; Wang, J.; Fan, C. Isolation and characterization of a non-specific endoglucanase from a metagenomic library of goat rumen (2016), World J. Microbiol. Biotechnol., 32, 1-8 .
[Ul Haq 2015] Ul Haq, I.; Muneer, B.; Hussain, Z.; Khan, M.; Afzal, S.; Majeed, S.; Akram, F.; Akmal, S. Thermodynamic and saccharification analysis of cloned GH12 endo-1,4-beta-glucanase from Thermotoga petrophila in a mesophilic host (2015), Protein Pept. Lett., 22, 785-794 .
[Cha 2018] Cha, J.H.; Yoon, J.J.; Cha, C.J. Functional characterization of a thermostable endoglucanase belonging to glycoside hydrolase family 45 from Fomitopsis palustris (2018), Appl. Microbiol. Biotechnol., 102, 6515-6523 .
[Suleiman 2019] Suleiman, M.; Schroeder, C.; Klippel, B.; Schaefers, C.; Krueger, A.; Antranikian, G. Extremely thermoactive archaeal endoglucanase from a shallow marine hydrothermal vent from Vulcano Island (2019), Appl. Microbiol. Biotechnol., 103, 1267-1274 .
[de Araujo 2019] de Araujo, E.A.; de Oliveira Neto, M.; Polikarpov, I. Biochemical characterization and low-resolution SAXS structure of two-domain endoglucanase BlCel9 from Bacillus licheniformis (2019), Appl. Microbiol. Biotechnol., 103, 1275-1287 .
[Saxena 2018] Saxena, H.; Hsu, B.; de Asis, M.; Zierke, M.; Sim, L.; Withers, S.G.; Wakarchuk, W. Characterization of a thermostable endoglucanase from Cellulomonas fimi ATCC484 (2018), Biochem. Cell Biol., 96, 68-76 .
[Zanchetta 2018] Zanchetta, A.; Dos Santos, A.C.F.; Ximenes, E.; da Costa Carreira Nunes, C.; Boscolo, M.; Gomes, E.; Ladisch, M.R. Temperature dependent cellulase adsorption on lignin from sugarcane bagasse (2018), Biores. Technol., 252, 143-149 .
[Nath 2019] Nath, P.; Dhillon, A.; Kumar, K.; Sharma, K.; Jamaldheen, S.B.; Moholkar, V.S.; Goyal, A. Development of bi-functional chimeric enzyme (CtGH1-L1-CtGH5-F194A) from endoglucanase (CtGH5) mutant F194A and ?-1,4-glucosidase (CtGH1) from Clostridium thermocellum with enhanced activity and structural integrity (2019), Biores. Technol., 282, 494-501 .
[Berto 2019] Berto, G.L.; Velasco, J.; Tasso Cabos Ribeiro, C.; Zanphorlin, L.M.; Noronha Domingues, M.; Tyago Murakami, M.; Polikarpov, I.; de Oliveira, L.C.; Ferraz, A.; Segato, F. Functional characterization and comparative analysis of two heterologous endoglucanases from diverging subfamilies of glycosyl hydrolase family 45 (2019), Enzyme Microb. Technol., 120, 23-35 .
[Khalili Ghadikolaei 2018] Khalili Ghadikolaei, K.; Gharechahi, J.; Haghbeen, K.; Akbari Noghabi, K.; Hosseini Salekdeh, G.; Shahbani Zahiri, H. A cold-adapted endoglucanase from camel rumen with high catalytic activity at moderate and low temperatures an anomaly of truly cold-adapted evolution in a mesophilic environment (2018), Extremophiles, 22, 315-326 .
[Zhao 2018] Zhao, J.; Guo, C.; Zhang, L.; Tian, C. Biochemical and functional characterization of a novel thermoacidophilic, heat and halo-ionic liquids tolerant endo-beta-1,4-glucanase from saline-alkaline lake soil microbial metagenomic DNA (2018), Int. J. Biol. Macromol., 118, 1035-1044 .
[Boyce 2018] Boyce, A.; Walsh, G. Expression and characterisation of a thermophilic endo-1,4-beta-glucanase from Sulfolobus shibatae of potential industrial application (2018), Mol. Biol. Rep., 45, 2201-2211 .
[Jensen 2018] Jensen, M.S.; Fredriksen, L.; MacKenzie, A.K.; Pope, P.B.; Leiros, I.; Chylenski, P.; Williamson, A.K.; Christopeit, T.; Ostby, H.; Vaaje-Kolstad, G.; Eijsink, V.G.H. Discovery and characterization of a thermostable two-domain GH6 endoglucanase from a compost metagenome (2018), PLoS ONE, 13, e0197862 .